MMP-2-claudin-1 complex

Organism: Homo sapiens

Subunits:
Claudin-1 (CLDN1, UniProt O95832). Plays a major role in tight junction-specific obliteration of the intercellular space, through calcium- independent cell-adhesion activity. Acts as a co- receptor for HCV entry into hepatic cells
72 kDa type IV collagenase (MMP2, UniProt P08253), EC 3.4.24.24. PEX, the C-terminal non-catalytic fragment of MMP2, posseses anti-angiogenic and anti-tumor properties and inhibits cell migration and cell adhesion to FGF2 and vitronectin. Ligand for integrinv/beta3 on the surface of blood vessels